Pathway figure: The Evolution of Two-Component Signal Transduction Systems
Paper: The Evolution of Two-Component Signal Transduction Systems. Emily J. Capra, et al. Annu Rev Microbiol. ;66:325-347. PMC4097194, F1
Text mining of the figure suggests these Homo sapiens genes: DPYD, DPYS, HAMP, ATP8A2, APP, AAAS, AAA1

Caption: (a) In the prototypical two-component pathway (left), the catalytic and ATPase (CA) domain of a histidine kinase binds ATP and autophosphorylates a conserved histidine in the dimerization and histidine phosphotransferase (DHp) domain. The phosphoryl group is then transferred to an aspartate in the receiver domain (RD) of the cognate response regulator, activating its output domain to effect cellular changes, frequently through changes in transcription. In a phosphorelay (right), a hybrid histidine kinase autophosphorylates and transfers its phosphoryl group intramolecularly to a receiver domain. A histidine phosphotransferase (HPT) then shuttles the phosphoryl group to a soluble response regulator that effects a pathway output. (b) Common domain organizations of histidine kinases and response regulators. For histidine kinases, the DHp and CA domains are shown with common intracellular domains, PAS, HAMP, and GAF. Note that some kinases have multiple copies of such domains. Two transmembrane domains (TM) are shown on the kinases, but kinases can harbor from 1-13 TM domains. A wide range of sensory domains (not shown) are often found in the periplasmic portions of membrane-bound histidine kinases. For response regulators, the conserved receiver domain is shown alone or with the common output domains, a DNA-binding domain (DBD), a AAA+ and DBD, a GGDEF domain involved in cyclic-di-GMP synthesis, or a CheB-like methyltransferase domain.
